Enzyme: PRKACB (protein kinase cAMP-activated catalytic subunit beta)
Organism: Homo sapiens
Source: iPTMnet

Substrates (phosphorylation sites) (8):
- NKX2-1 (NK2 homeobox 1): T9 (neXtProt); PMID 9211870
- MYBPC3 (myosin binding protein C3): S275 (SIGNOR); S284 (SIGNOR); S304 (SIGNOR); S311 (SIGNOR); PMID 20151718
- BAD (BCL2 associated agonist of cell death): S118 (SIGNOR); S75 (SIGNOR); S99 (SIGNOR); PMID 10949026
- CBX3 (chromobox 3): S93 (neXtProt); PMID 16531993
- PRKACB (protein kinase cAMP-activated catalytic subunit beta): S339 (neXtProt); PMID 1460017
- AVPR2 (arginine vasopressin receptor 2): S255 (neXtProt); PMID 18578504
- NGFR (nerve growth factor receptor): S303 (HPRD); S303 (neXtProt); S303 (SIGNOR); PMID 12682012
- TENT2 (terminal nucleotidyltransferase 2): S116 (SIGNOR); PMID 31057087
